Possible Homo sapiens genes, matched automatically to the figure's text: RHO, PARP1, WIPF1, CALM1, NCKIPSD, RAC1, WAS

Caption: Proposed model of the transgelin mechanisms involved in promoting colon cancer metastasis. Once the cancer cells receive signals from the tumor micro-environment, transgelin directly remodels the cytoskeleton. It also binds to the PARP1 forming a complex which translocates into the nucleus where it regulates the expression of the key genes. Subsequently, the Rho signaling pathway is stimulated and initiates cytoskeletal remodeling which promotes colon cancer metastasis
Paper: Transgelin interacts with PARP1 in human colon cancer cells. Zhen-xian Lew, et al. Cancer Cell Int. 2020;20:366. PMC7398379, F5
Pathway figure: Proposed model of the transgelin mechanisms involved in promoting colon cancer metastasis
